Organism: Mus musculus
Source: MouseCyc (gene list; steps from MetaCyc)

Reaction steps:
1. 2 (2E,6E)-farnesyl diphosphate => presqualene diphosphate + diphosphate (EC 2.5.1.21)
2. presqualene diphosphate + NAD(P)H + H+ => squalene + NAD(P)+ + diphosphate (EC 2.5.1.21)
3. squalene + NADPH + dioxygen => (3S)-2,3-epoxy-2,3-dihydrosqualene + NADP+ + H2O (EC 1.14.99.7)
4. (3S)-2,3-epoxy-2,3-dihydrosqualene => lanosterol (EC 5.4.99.7)
5. lanosterol + a reduced [NADPH-hemoprotein reductase] + dioxygen => 14-hydroxylanosterol + an oxidized [NADPH-hemoprotein reductase] + H2O (EC 1.14.13.70)
6. 14-hydroxylanosterol + a reduced [NADPH-hemoprotein reductase] + dioxygen => 14-oxolanosterol + an oxidized [NADPH-hemoprotein reductase] + 2 H2O (EC 1.14.13.70)
7. 14-oxolanosterol + a reduced [NADPH-hemoprotein reductase] + dioxygen => 4,4-dimethyl-cholesta-8,14,24-trienol + an oxidized [NADPH-hemoprotein reductase] + H2O + formate + H+ (EC 1.14.13.70)
8. 4,4-dimethyl-cholesta-8,14,24-trienol + NADPH + H+ => 4,4-dimethylzymosterol + NADP+ (EC 1.3.1.70)
9. 4,4-dimethylzymosterol + 2 ferrocytochrome b5 + dioxygen + 2 H+ => 4α-hydroxymethyl-4β-methyl-5α-cholesta-8,24-dien-3β-ol + 2 ferricytochrome b5 + H2O (EC 1.14.13.72)
10. 4α-hydroxymethyl-4β-methyl-5α-cholesta-8,24-dien-3β-ol + 2 ferrocytochrome b5 + dioxygen + 2 H+ => 4α-formyl-4β-methyl-5α-cholesta-8,24-dien-3β-ol + 2 ferricytochrome b5 + 2 H2O (EC 1.14.13.72)
11. 4α-formyl-4β-methyl-5α-cholesta-8,24-dien-3β-ol + 2 ferrocytochrome b5 + dioxygen + H+ => 4α-carboxy-4β-methyl-5α-cholesta-8,24-dien-3β-ol + 2 ferricytochrome b5 + H2O (EC 1.14.13.72)
12. 4α-carboxy-4β-methyl-5α-cholesta-8,24-dien-3β-ol + NAD(P)+ => 3-dehydro-4-methylzymosterol + NAD(P)H + CO2 (EC 1.1.1.170)
13. H+ + 3-dehydro-4-methylzymosterol + NADPH => 4α-methyl-zymosterol + NADP+ (EC 1.1.1.270)
14. 4α-methyl-zymosterol + 2 ferrocytochrome b5 + dioxygen + 2 H+ => 4α-hydroxymethyl-5α-cholesta-8,24-dien-3β-ol + 2 ferricytochrome b5 + H2O (EC 1.14.13.72)
15. 4α-hydroxymethyl-5α-cholesta-8,24-dien-3β-ol + 2 ferrocytochrome b5 + dioxygen + 2 H+ => 4α-formyl-5α-cholesta-8,24-dien-3β-ol + 2 ferricytochrome b5 + 2 H2O (EC 1.14.13.72)
16. 4α-formyl-5α-cholesta-8,24-dien-3β-ol + 2 ferrocytochrome b5 + dioxygen + H+ => 4α-carboxy-5α-cholesta-8,24-dien-3β-ol + 2 ferricytochrome b5 + H2O (EC 1.14.13.72)
17. 4α-carboxy-5α-cholesta-8,24-dien-3β-ol + NAD(P)+ => zymosterone + NAD(P)H + CO2 (EC 1.1.1.170)
18. H+ + zymosterone + NADPH => zymosterol + NADP+ (EC 1.1.1.270)
19. zymosterol => 5α-cholesta-7,24-dien-3β-ol (EC 5.3.3.5)
20. 5α-cholesta-7,24-dien-3β-ol + dioxygen + NAD(P)H => 7-dehydrodesmosterol + 2 H2O + NAD(P)+ (EC 1.14.21.6)
21. 7-dehydrodesmosterol + NADPH + H+ => desmosterol + NADP+ (EC 1.3.1.21)
22. desmosterol + NADPH + H+ => cholesterol + NADP+ (EC 1.3.1.72)

Genes (11): Cyp51, Msmo1, Hsd17b7, Ebp, Sc5d, Dhcr7, Sqle, Fdft1, Tm7sf2, Nsdhl, Lss

This is the pathway cholesterol biosynthesis III (via desmosterol)

Identifier: PWY66-4
Pathway class: Sterol Biosynthesis
Sub-pathways: epoxysqualene biosynthesis; zymosterol biosynthesis
Linked pathways: 5α-cholesta-7,24-dien-3β-ol -> cholesterol biosynthesis I; lanosterol -> cholesterol biosynthesis II (via 24,25-dihydrolanosterol); (2E,6E)-farnesyl diphosphate -> trans, trans-farnesyl diphosphate biosynthesis
Expected taxonomic range: Metazoa
